A lipid-related gene of Macaca mulatta (LIPID MAPS Proteome Database).

The entry described above is NR3C1, nuclear receptor subfamily 3, group C, member 1 (glucocorticoid receptor) (Macaca mulatta).